Organism: Mus musculus

Ligands in cell-cell communication lists:
- [this receptor] (Neuronal growth regulator 1): listed by Baccin 2020, CellChatDB v2, ConnectomeDB2025, NicheNet v1; NEGR signalling; cell-cell contact; KEGG: mmu04514; inferred from the human pair; membrane ligand; curators' verdict: correct; PMID 30956130
- Btn1a1 (Butyrophilin subfamily 1 member A1): listed by LIANA mouse consensus

Receptor: Negr1
Protein name: Neuronal growth regulator 1